diphthine methyl ester synthase
Rhea reaction RHEA:42652

Enzyme classification: EC 2.1.1.314, diphthine methyl ester synthase
Equation: 2-[(3S)-amino-3-carboxypropyl]-L-histidyl-[translation elongation factor 2] + 4 S-adenosyl-L-methionine = diphthine methyl ester-[translation elongation factor 2] + 4 S-adenosyl-L-homocysteine + 3 H(+)
Left side:
- 2-[(3S)-amino-3-carboxypropyl]-L-histidyl-[translation elongation factor 2]: GENERIC:9749; reactive part 2-[(3S)-amino-3-carboxypropyl]-L-histidine residue (CHEBI:73995)
- 4 x S-adenosyl-L-methionine [S-adenosyl-L-methionine zwitterion]: CHEBI:59789; formula C15H23N6O5S, charge 1; SMILES C[S+](CC[C@H]([NH3+])C(=O)[O-])C[C@H]1O[C@@H](n2cnc3c(N)ncnc32)[C@H](O)[C@@H]1O
Right side:
- diphthine methyl ester-[translation elongation factor 2]: GENERIC:10173; reactive part diphthine methyl ester residue (CHEBI:79005)
- 4 x S-adenosyl-L-homocysteine [S-adenosyl-L-homocysteine zwitterion]: CHEBI:57856; formula C14H20N6O5S, charge 0; SMILES Nc1ncnc2c1ncn2[C@@H]1O[C@H](CSCC[C@H]([NH3+])C(=O)[O-])[C@@H](O)[C@H]1O
- 3 x H(+) [hydron]: CHEBI:15378; formula H, charge 1; SMILES [H+]
Reaction SMILES (left to right): *N[C@@H](CC1=CN=C(CC[C@H]([NH3+])C(=O)[O-])N1)C(*)=O.C[S+](CC[C@H]([NH3+])C(=O)[O-])C[C@H]1O[C@@H](N2C=NC3=C2N=CN=C3N)[C@H](O)[C@@H]1O.C[S+](CC[C@H]([NH3+])C(=O)[O-])C[C@H]1O[C@@H](N2C=NC3=C2N=CN=C3N)[C@H](O)[C@@H]1O.C[S+](CC[C@H]([NH3+])C(=O)[O-])C[C@H]1O[C@@H](N2C=NC3=C2N=CN=C3N)[C@H](O)[C@@H]1O.C[S+](CC[C@H]([NH3+])C(=O)[O-])C[C@H]1O[C@@H](N2C=NC3=C2N=CN=C3N)[C@H](O)[C@@H]1O>>*N[C@@H](CC1=CNC(CC[C@@H](C(=O)OC)[N+](C)(C)C)=N1)C(*)=O.NC1=NC=NC2=C1N=CN2[C@@H]1O[C@H](CSCC[C@H]([NH3+])C(=O)[O-])[C@@H](O)[C@H]1O.NC1=NC=NC2=C1N=CN2[C@@H]1O[C@H](CSCC[C@H]([NH3+])C(=O)[O-])[C@@H](O)[C@H]1O.NC1=NC=NC2=C1N=CN2[C@@H]1O[C@H](CSCC[C@H]([NH3+])C(=O)[O-])[C@@H](O)[C@H]1O.NC1=NC=NC2=C1N=CN2[C@@H]1O[C@H](CSCC[C@H]([NH3+])C(=O)[O-])[C@@H](O)[C@H]1O.[H+].[H+].[H+]
Status: approved, chemically balanced.
Gene Ontology function: GO:0141133 diphthine methyl ester synthase activity
Cross-references: MetaCyc RXN-15775

Enzymes curated in Swiss-Prot (18 proteins, 17 organisms):
- Saccharomyces cerevisiae (strain ATCC 204508 / S288c) (Baker's yeast): DPH5, Diphthine methyl ester synthase (P32469; experimental; PMID:24739148)
- Arabidopsis thaliana (Mouse-ear cress): At4g31790, Probable diphthine methyl ester synthase (O81769; by similarity)
- Aspergillus fumigatus (strain ATCC MYA-4609 / CBS 101355 / FGSC A1100 / Af293) (Neosartorya fumigata): dph5, Diphthine methyl ester synthase (Q6MY91; by similarity)
- Aspergillus nidulans (strain FGSC A4 / ATCC 38163 / CBS 112.46 / NRRL 194 / M139) (Emericella nidulans): dph5, Diphthine methyl ester synthase (Q5BFG0; by similarity)
- Bos taurus (Bovine): DPH5, Diphthine methyl ester synthase (Q5E982; by similarity)
- Candida albicans (strain SC5314 / ATCC MYA-2876) (Yeast): CAALFM_C503700CA, Diphthine methyl ester synthase 2 (P0CU37; by similarity); DPH5, Diphthine methyl ester synthase 1 (Q59NX9; by similarity)
- Candida glabrata (strain ATCC 2001 / BCRC 20586 / JCM 3761 / NBRC 0622 / NRRL Y-65 / CBS 138) (Yeast) (Nakaseomyces glabratus): DPH5, Diphthine methyl ester synthase (Q6FXK9; by similarity)
- Debaryomyces hansenii (strain ATCC 36239 / CBS 767 / BCRC 21394 / JCM 1990 / NBRC 0083 / IGC 2968) (Yeast) (Torulaspora hansenii): DPH5, Diphthine methyl ester synthase (Q6BN80; by similarity)
- Dictyostelium discoideum (Social amoeba): dph5, Diphthine methyl ester synthase (Q75JG8; by similarity)
- Eremothecium gossypii (strain ATCC 10895 / CBS 109.51 / FGSC 9923 / NRRL Y-1056) (Yeast) (Ashbya gossypii): DPH5, Diphthine methyl ester synthase (Q754E7; by similarity)
- Gibberella zeae (strain ATCC MYA-4620 / CBS 123657 / FGSC 9075 / NRRL 31084 / PH-1) (Wheat head blight fungus) (Fusarium graminearum): DPH5, Diphthine methyl ester synthase (Q4HZI0; by similarity)
- Homo sapiens (Human): DPH5, Diphthine methyl ester synthase (Q9H2P9; by similarity)
- Kluyveromyces lactis (strain ATCC 8585 / CBS 2359 / DSM 70799 / NBRC 1267 / NRRL Y-1140 / WM37) (Yeast) (Candida sphaerica): DPH5, Diphthine methyl ester synthase (Q6CIZ1; by similarity)
- Mus musculus (Mouse): Dph5, Diphthine methyl ester synthase (Q9CWQ0; by similarity)
- Neurospora crassa (strain ATCC 24698 / 74-OR23-1A / CBS 708.71 / DSM 1257 / FGSC 987): dph-5, Diphthine methyl ester synthase (Q7S949; by similarity)
- Schizosaccharomyces pombe (strain 972 / ATCC 24843) (Fission yeast): dph5, Diphthine methyl ester synthase (O74898; by similarity)
- Yarrowia lipolytica (strain CLIB 122 / E 150) (Yeast) (Candida lipolytica): DPH5, Diphthine methyl ester synthase (Q6C1E0; by similarity)

Literature: PMID:3042777, PMID:24739148, PMID:15485916, PMID:3346227
